fused thiol:disulfide interchange protein (oxidized) (cpd15450) in ModelSEED biochemistry

formula X, charge 0, mass 1.0

BiGG dsbdox

Formed in:
- protein disulfide isomerase II (oxidized) [inside] + fused thiol:disulfide interchange protein (reduced) [outside] <=> protein disulfide isomerase II (reduced) [inside] + fused thiol:disulfide interchange protein (oxidized) [outside] (rxn09292)
- fused thiol:disulfide interchange protein (reduced) [inside] + periplasmic disulfide isomerase/thiol-disulphide oxidase (oxidized) [outside] <=> fused thiol:disulfide interchange protein (oxidized) [inside] + periplasmic disulfide isomerase/thiol-disulphide oxidase (reduced) [outside] (rxn09293)
Consumed in:
- trdrd + fused thiol:disulfide interchange protein (oxidized) <=> 2 H+ + trdox + fused thiol:disulfide interchange protein (reduced) (rxn08369)